A KEGG ortholog group

[Pathways]
- Ribosome (map03010)
- Coronavirus disease - COVID-19 (map05171)

[Functional classification]
- KEGG Orthology (KO) > Brite Hierarchies > Protein families: genetic information processing > Ribosome
- Ribosome > Ribosomal proteins > Eukaryotes > Large subunit
- Ribosome > Ribosomal proteins > Archaea > Large subunit
- Ribosomal proteins [br01610.html] > Ribosomal proteins in prokaryotes and eukaryotes

This ortholog is large subunit ribosomal protein L39e.
KEGG ortholog K02924
Symbol: RP-L39e, RPL39

[Genes in model organisms]
- Homo sapiens (human): RPL39L, RPL39
- Mus musculus (house mouse): Gm15067, Rpl39, Rpl39l
- Drosophila melanogaster (fruit fly): RpL39
- Caenorhabditis elegans (nematode): rpl-39
- Saccharomyces cerevisiae (budding yeast): RPL39
- Arabidopsis thaliana (thale cress): AT2G25210, AT3G02190, AT4G31985
- Rattus norvegicus (rat): Rpl31-ps12, Rpl39l2, Rpl39l5, Rpl39-ps12, Rpl39-ps13, Rpl39-ps11, Rpl39-ps10, Rpl39-ps14, Rpl39l4, Rpl39l3, 103695246, Rpl39, Rpl39l1
- Danio rerio (zebrafish): rpl39
- Schizosaccharomyces pombe (fission yeast): rpl39
- Oryza sativa japonica (Japanese rice): OsJ_08725, OsJ_08727, OsJ_20351

[Cross-references]
- COG: COG2167
- GO: 0022625

[References]
- Peisker K et al. Ribosome-associated complex binds to ribosomes in close proximity of Rpl31 at the exit of the polypeptide tunnel in yeast. Mol Biol Cell 19:5279-88 (2008) doi:10.1091/mbc.E08-06-0661
- Odintsova TI et al. Characterization and analysis of posttranslational modifications of the human large cytoplasmic ribosomal subunit proteins by mass spectrometry and Edman sequencing. J Protein Chem 22:249-58 (2003) doi:10.1023/a:1025068419698
